GSK-3B modulation of LKB1-AMPK pathway in autophagy induction
Gsk-3β Controls Autophagy by Modulating LKB1-AMPK Pathway in Prostate Cancer Cells. Aijing Sun, et al. Prostate. ;76(2):172-183. PMC5408751, Fig. 7

GSK-3β modulation of LKB1-AMPK pathway in autophagy induction. (A) With serum/growth factors supplement, cells are growing normally due to PI3K-AKT pathway activation, which suppresses GSK-3β activity. Meanwhile, sufficient nutrient supply also leads to low activity of LKB1-AMPK pathway. (B) Under serum starvation, cellular AMP accumulates and LKB1-AMPK pathway is activated, resulting in autophagy induction. Meanwhile, inactivation of PI3K-AKT pathway also leads to increase of GSK-3β activity, which serves as a checkpoint of LKB1-AMPK pathway to control the extent of cellular autophagy activity. (C) Under serum starvation, GSK-3β inhibition removes its restrictive action on LKB1-AMPK pathway, leading to profound autophagy and cell death. Bif-1 accumulation is also involved in this process as reported (22).

Candidate Homo sapiens genes, from OCR of the figure and alias matching: GSK3B, MTOR, ULK1
